A pathway in Homo sapiens.

Interactions:
- Multi-potent neural stem cell (nestin+) -> Oligodendrocyte progenitor cells (A2B5+, PDGF-alpha-R+, NG2+) (requires (FGF, SHH); promoted by Transcription factor upregulation; inhibited by (BMP4, BMP2); OPC specification)
- Oligodendrocyte progenitor cells (A2B5+, PDGF-alpha-R+, NG2+) -> Neuron
- Oligodendrocyte progenitor cells (A2B5+, PDGF-alpha-R+, NG2+) -> Astrocyte
- Oligodendrocyte progenitor cells (A2B5+, PDGF-alpha-R+, NG2+) -> Schwann cell
- Oligodendrocyte progenitor cells (A2B5+, PDGF-alpha-R+, NG2+) -> Pre- & Immature- oligodendrocyte (O4+,GalC+) (requires (IGF-1 (IGF1), CNTF, T3); promoted by Transcription factor upregulation; inhibited by (SOX-5 (SOX5), SOX-6 (SOX6), BMP4, BMP2); OPC differentiation)
- Oligodendrocyte progenitor cells (A2B5+, PDGF-alpha-R+, NG2+) -> Oligodendrocyte progenitor cells (A2B5+, PDGF-alpha-R+) (dashed line)
- Pre- & Immature- oligodendrocyte (O4+,GalC+) -> Mature oligodendrocyte (capable of Myelination) (promoted by (MOG, MBP, OMG, MAG, PLP1, CNPase))
- Mature oligodendrocyte (capable of Myelination) -> ([Glycerophospholipid Biosynthetic Pathway], phosphatidylethanolamines, Cholesterol 27%, Phosphatidylserine 4,8%, [Cholesterol synthesis], Cerebrosides 22,7%, Sulfatide 3,8%, ethanolamine phosphatides 15,6%, Lecithins 11,2%, Sphingomyelin 7,9%, [Sphingolipid metabolism], phosphatidylinositol, Phosphatidylcholine, phosphatidic acid)
- Oligodendrocyte progenitor cells (A2B5+, PDGF-alpha-R+) -> Pre- & Immature- oligodendrocyte (requires (IL1b, TNFa, LIF), (PDGF (PDGFB), bFGF (FGF2), CXCL1); dashed line; Activation)
- Pre- & Immature- oligodendrocyte -> Mature oligodendrocyte (capable of Myelination) (promoted by (Olig2, Nkx-2.2 (NKX2-2)))
- Cholesterol 27% -> [Cholesterol synthesis]
- Cerebrosides 22,7% -> [Sphingolipid metabolism]
- Sulfatide 3,8% -> [Sphingolipid metabolism]
- Sphingomyelin 7,9% -> [Sphingolipid metabolism]
- ethanolamine phosphatides 15,6% -> [Glycerophospholipid Biosynthetic Pathway]
- Lecithins 11,2% -> (phosphatidylethanolamines, phosphatidylinositol, Phosphatidylcholine, phosphatidic acid)
- (phosphatidylethanolamines, phosphatidylinositol, Phosphatidylcholine, phosphatidic acid) -> [Glycerophospholipid Biosynthetic Pathway]
- Phosphatidylserine 4,8% -> [Glycerophospholipid Biosynthetic Pathway]

Also drawn, without a connecting line: Olig2; Olig1; Nkx-2.2 (NKX2-2); Mash1 (ASCL1); MyT1; Nkx-2.6 (NKX2-6); SOX-10 (SOX10); Gli2; SOX-8 (SOX8); SOX-9 (SOX9); Protein; Metabolite

Genes and proteins (31): FGF, IGF1, MOG, OLIG2, PDGFB, OLIG1, SOX5, MBP, IL1B, OMG, MAG, PLP1, CNP, SHH, CNTF, NKX2-2, ASCL1, MYT1, NKX2-6, GLI2, SOX8, SOX9, SOX10, SOX6, BMP4, FGF2, CXCL1, TNF, LIF, CXCL2, BMP2

Metabolites: phosphatidylethanolamines, Cholesterol 27%, Metabolite, Phosphatidylserine 4,8%, Cerebrosides 22,7%, Sulfatide 3,8%, ethanolamine phosphatides 15,6%, Lecithins 11,2%, Sphingomyelin 7,9%, phosphatidylinositol, Phosphatidylcholine, phosphatidic acid, T3

This is the pathway: Oligodendrocyte specification and differentiation, leading to myelin components for CNS
Organism: Homo sapiens. WikiPathways WP4304.
Classified as: myelin accumulating cell; glial cell; oligodendrocyte; oligodendrocyte precursor cell; regulatory pathway

Overview of synthesis of components for myelin sheath of the CNS in oligodendrocytes. "Multi-potent neural stem cells are specified into oligodendrocyte progenitor cells. OPCs can differentiate into multiple cell types including astrocytes, neurons, and Schwann cells. Differentiation along the oligodendroglial lineage to pre-oligodendrocytes/immature oligodendrocytes is potentiated by the growth factor IGF-1, the cytokine CNTF, and the thyroid hormone T3, and requires several transcription factors. BMPs can inhibit this step, as well as the previous one. Differentiation into mature oligodendrocytes is associated with acquisition of myelin-related proteins." Rephrased from [Miron et al, 2011, Figure 1C+D].

Linked pathways: Glycerophospholipid Biosynthetic Pathway; Pathway; Cholesterol synthesis; Sphingolipid metabolism
Diagram labels: Specification and differentiation; Major myelin proteins 30% of dry weight; Acquisition of myelin related proteins; OPC specification; OPC differentiation; Affected Myelin (with lesion); Remyelination; Major myelin lipids 70% of dry weight; Legend:; Inflamation; Differentiation, Remyelination; Necessary stimulation; Upregulation of:; Inhibition; Activation; Chemotactic migration; Activitation of Transcription factors; Removal of myelin debris and inflammatory factors; Lecithin consists of:
Notes on components:
- MOG: MOG: myelin oligodendrocyte glycoprotein
- MBP: The classic group of MBP isoforms are the most abundant protein components of the myelin membrane in the CNS. They have a role in both its formation and stabilization. MBP: myelin basic protein.
- OMG: OMgp: oligodendrocyte-meylin glycoprotein
- MAG: Adhesion molecule that mediates interactions between myelinating cells and neurons by binding to neuronal sialic acid-containing gangliosides and to the glycoproteins RTN4R and RTN4RL2 (By similarity). Not required for initial myelination, but seems to play a role in the maintenance of normal axon myelination. MAG: myelin associated glycoprotein.
- PLP1: This is the major myelin protein from the central nervous system. It plays an important role in the formation or maintenance of the multilamellar structure of myelin.
- CNPase: May participate in RNA metabolism in the myelinating cell, CNP is the third most abundant protein in central nervous system myelin. CNPase: 2',3'-cyclic nucleotide 3'phosphodiesterase.
- Cerebrosides 22,7%: Even though there are no absolute myelin-specific lipids, cerebroside, also known as galactosylceramide, is the most typical of myelin. The concentration of cerebroside in brain is directly proportional to the amount of myelin present. Cerebroside is not required for myelin formation but plays an important role in its insulating capacity and stability.
- SHH: Sonic Hedgehog
- BMP4: bone morphogenic proteins
- BMP2: bone morphogenic proteins
Literature for components:
- BMP4: PMID 17872503
- BMP2: PMID 17872503
References:
- Morell P et al. (1999) Charecterisctic Composition of Myelin Basic Neurochemistry: Molecular, Cellular and Medical Aspects; https://www.ncbi.nlm.nih.gov/books/NBK28221/. ISBN 9780397518203
- Miron VE et al. . PMID 20887785
- Cheng X et al. (2007) Bone morphogenetic protein signaling and olig1/2 interact to regulate the differentiation and maturation of adult oligodendrocyte precursor cells. Stem Cells. PMID 17872503